Type: peptide

Targets:
GAL1 receptor [GALR1] (agonist, full agonist; pKi 7.6; human; PMID 9880084)
GAL1 receptor [Galr1] (agonist, full agonist; pKi 7.1-8.2; rat; PMID 8750821, 8562318)
GAL1 receptor [GALR1] (agonist, full agonist; pIC50 7.5; human; PMID 9685625)
GAL2 receptor [GALR2] (agonist, full agonist; pKi 8.5; human; PMID 9880084)
GAL2 receptor [GALR2] (agonist, full agonist; pEC50 7.6-8.9; human; PMID 9880084, 9685625)
GAL2 receptor [GALR2] (agonist, full agonist; pIC50 8.7-8.7; human; PMID 9427506, 9685625)
GAL3 receptor [GALR3] (agonist; pKi 7.2; human; PMID 9880084)

Ligand: galanin(2-29) (pig)